# The Post-GPI Attachment Protein (P-GAP2) Family (TC 9.B.131)

Transporter Classification Database family. Class 9: Incompletely Characterized Transport Systems; subclass 9.B: Putative transport proteins.

Glycosylphosphatidylinositol (GPI) is a complex glycolipid that serves as a membrane anchor for many cell-surface proteins, such as Thy-1 and CD48. GPI-anchored proteins (GPI-APs) play important roles in many biological processes, such as signal transduction and cell-cell interaction, through their association with lipid rafts. Fatty acid remodeling of GPI-APs in the Golgi apparatus is required for their efficient association with lipid rafts, i.e., the unsaturated fatty acid at the sn-2 position of the PI moiety is exchanged for the saturated fatty acid by PGAP2 and PGAP3 (Murakami et al., 2012). This family may be distantly related to two other TC families, 9.B.14 and 2.A.66 (see the TC# 9.B.131.1.8 entry).